Organism: Zygosaccharomyces bailii

Member: Triosephosphate isomerase, gene TPI1, UniProt Q9C401, EC 5.3.1.1
  D-glyceraldehyde 3-phosphate = dihydroxyacetone phosphate [RHEA:18585]

Pathway: gluconeogenesis (carbohydrate biosynthesis) in Zygosaccharomyces bailii.
